trpE to trpA operon
Bacillus subtilis 168, SubtiWiki

Genes in order:
1. trpE (BSU_22680): anthranilate synthase (subunit I)
2. trpD (BSU_22670): anthranilate phosphoribosyltransferase
3. trpC (BSU_22660): indole-3-glycerol-phosphate synthase
4. trpF (BSU_22650): phosphoribosylanthranilate isomerase
5. trpB (BSU_22640): tryptophan synthase (beta subunit)
6. trpA (BSU_22630): tryptophan synthase (alpha subunit)

Transcription termination: mtrB
